Isoproterenol (part 10 of 10)
Rattus norvegicus, Comparative Toxicogenomics Database, MeSH D007545

- Plant Extracts inhibits the reaction [[Acrolein results in increased positive regulation of response to drug] which results in increased susceptibility to Isoproterenol], in Myocytes, Cardiac (PMID 29414845)
- Enalapril inhibits the reaction [Isoproterenol results in increased positive regulation of response to wounding], in Heart (PMID 30623541)
- Hesperidin inhibits the reaction [Isoproterenol results in increased positive regulation of response to wounding], in Heart (PMID 30623541)
- Isoproterenol results in increased positive regulation of response to wounding, in Heart (PMID 30623541)
- Isoproterenol results in decreased positive regulation of superoxide dismutase activity, in Myocardium (PMID 24201307)
- Isoproterenol results in decreased positive regulation of superoxide dismutase activity, in Heart (PMID 23872883, 25537132, 27527349)
- Plant Extracts inhibits the reaction [Isoproterenol results in decreased positive regulation of superoxide dismutase activity], in Heart (PMID 23872883)
- Quercetin inhibits the reaction [Isoproterenol results in decreased positive regulation of superoxide dismutase activity], in Heart (PMID 25537132, 27527349)
- Vincristine inhibits the reaction [Isoproterenol results in decreased positive regulation of superoxide dismutase activity], in Myocardium (PMID 24201307)
- Vincristine inhibits the reaction [Isoproterenol results in decreased positive regulation of superoxide dismutase activity], in Heart (PMID 25537132)
- Isoproterenol results in increased positive regulation of toll-like receptor 4 signaling pathway, in Heart (PMID 24842192)
- Metformin inhibits the reaction [Isoproterenol results in increased positive regulation of toll-like receptor 4 signaling pathway], in Heart (PMID 24842192)
- Isoproterenol results in increased positive regulation of triglyceride biosynthetic process, in Blood, Serum (PMID 33998037)
- nuciferine inhibits the reaction [Isoproterenol results in increased positive regulation of triglyceride biosynthetic process], in Blood, Serum (PMID 33998037)
- Isoproterenol affects potassium ion homeostasis, in Heart (PMID 38439645)
- Isoproterenol affects potassium ion homeostasis, in Serum (PMID 38439645)
- [Isoproterenol affects potassium ion homeostasis] which results in decreased abundance of Potassium, in Heart (PMID 38439645)
- [Isoproterenol affects potassium ion homeostasis] which results in decreased abundance of Potassium, in Serum (PMID 38439645)
- p-coumaric acid inhibits the reaction [[Isoproterenol affects potassium ion homeostasis] which results in decreased abundance of Potassium], in Heart (PMID 38439645)
- p-coumaric acid inhibits the reaction [[Isoproterenol affects potassium ion homeostasis] which results in decreased abundance of Potassium], in Serum (PMID 38439645)
- Isoproterenol results in increased protein oxidation, in Myocardium (PMID 32007421, 37806379)
- Isoproterenol results in increased protein oxidation (PMID 35130744)
- punicalagin inhibits the reaction [Isoproterenol results in increased protein oxidation], in Myocardium (PMID 37806379)
- Rosuvastatin Calcium inhibits the reaction [Isoproterenol results in increased protein oxidation], in Myocardium (PMID 32007421)
- Rosuvastatin Calcium inhibits the reaction [Isoproterenol results in increased protein oxidation] (PMID 35130744)
- Tretinoin inhibits the reaction [Isoproterenol results in increased protein oxidation], in Myocardium (PMID 32007421)
- 4-(2-methylthiophenyl)-N-(1,2,3,4-tetrahydronaphthalen-1-yl)-1-piperazinehexanamide inhibits the reaction [[Dietary Fats co-treated with Isoproterenol] results in decreased P-type sodium:potassium-exchanging transporter activity], in Heart (PMID 32329363)
- Atorvastatin inhibits the reaction [[Dietary Fats co-treated with Isoproterenol] results in decreased P-type sodium:potassium-exchanging transporter activity], in Heart (PMID 32329363)
- [Dietary Fats co-treated with Isoproterenol] results in decreased P-type sodium:potassium-exchanging transporter activity, in Heart (PMID 32329363)
- ferruginol inhibits the reaction [Isoproterenol results in decreased P-type sodium:potassium-exchanging transporter activity], in Heart (PMID 32946155)
- Glyburide promotes the reaction [Isoproterenol results in decreased P-type sodium:potassium-exchanging transporter activity], in Heart (PMID 35305975)
- Isoproterenol results in decreased P-type sodium:potassium-exchanging transporter activity, in Heart (PMID 32329363, 32946155, 35305975)
- p-coumaric acid inhibits the reaction [Isoproterenol results in decreased P-type sodium:potassium-exchanging transporter activity], in Heart (PMID 38439645)
- pyrvinium inhibits the reaction [Glyburide promotes the reaction [Isoproterenol results in decreased P-type sodium:potassium-exchanging transporter activity]], in Heart (PMID 35305975)
- pyrvinium inhibits the reaction [Isoproterenol results in decreased P-type sodium:potassium-exchanging transporter activity], in Heart (PMID 35305975)
- SB 269970 affects the reaction [4-(2-methylthiophenyl)-N-(1,2,3,4-tetrahydronaphthalen-1-yl)-1-piperazinehexanamide inhibits the reaction [[Dietary Fats co-treated with Isoproterenol] results in decreased P-type sodium:potassium-exchanging transporter activity]], in Heart (PMID 32329363)
- Isoproterenol results in increased reactive nitrogen species metabolic process, in Heart (PMID 27527349)
- [Isoproterenol results in increased reactive nitrogen species metabolic process] which results in increased abundance of Nitrites, in Heart (PMID 27527349)
- Quercetin inhibits the reaction [Isoproterenol results in increased reactive nitrogen species metabolic process], in Heart (PMID 27527349)
- Quercetin inhibits the reaction [[Isoproterenol results in increased reactive nitrogen species metabolic process] which results in increased abundance of Nitrites], in Heart (PMID 27527349)
- Acetylcysteine inhibits the reaction [[Isoproterenol affects reactive oxygen species metabolic process] which results in increased abundance of Reactive Oxygen Species], in Myocytes, Cardiac, Cell Line (PMID 32924446)
- Isoproterenol affects reactive oxygen species metabolic process, in Myocytes, Cardiac, Cell Line (PMID 32924446)
- Isoproterenol affects reactive oxygen species metabolic process, in Plasma (PMID 32865837)
- Isoproterenol affects reactive oxygen species metabolic process, in Cerebral Cortex (PMID 32865837)
- Isoproterenol affects reactive oxygen species metabolic process, in Corpus Striatum (PMID 32865837)
- Isoproterenol affects reactive oxygen species metabolic process, in Heart (PMID 32865837)
- [Isoproterenol affects reactive oxygen species metabolic process] which results in increased abundance of Reactive Oxygen Species, in Myocytes, Cardiac, Cell Line (PMID 32924446)
- [Isoproterenol affects reactive oxygen species metabolic process] which results in increased abundance of Reactive Oxygen Species, in Plasma (PMID 32865837)
- [Isoproterenol affects reactive oxygen species metabolic process] which results in increased abundance of Reactive Oxygen Species, in Cerebral Cortex (PMID 32865837)
- [Isoproterenol affects reactive oxygen species metabolic process] which results in increased abundance of Reactive Oxygen Species, in Heart (PMID 32865837)
- [Isoproterenol affects reactive oxygen species metabolic process] which results in increased abundance of Reactive Oxygen Species, in Corpus Striatum (PMID 32865837)
- pifithrin inhibits the reaction [[Isoproterenol affects reactive oxygen species metabolic process] which results in increased abundance of Reactive Oxygen Species], in Myocytes, Cardiac, Cell Line (PMID 32924446)
- S100A9 protein affects the reaction [[Isoproterenol affects reactive oxygen species metabolic process] which results in increased abundance of Reactive Oxygen Species], in Myocytes, Cardiac, Cell Line (PMID 32924446)
- sodium thiosulfate inhibits the reaction [[Isoproterenol affects reactive oxygen species metabolic process] which results in increased abundance of Reactive Oxygen Species], in Plasma (PMID 32865837)
- sodium thiosulfate inhibits the reaction [[Isoproterenol affects reactive oxygen species metabolic process] which results in increased abundance of Reactive Oxygen Species], in Cerebral Cortex (PMID 32865837)
- sodium thiosulfate inhibits the reaction [[Isoproterenol affects reactive oxygen species metabolic process] which results in increased abundance of Reactive Oxygen Species], in Heart (PMID 32865837)
- sodium thiosulfate inhibits the reaction [[Isoproterenol affects reactive oxygen species metabolic process] which results in increased abundance of Reactive Oxygen Species], in Corpus Striatum (PMID 32865837)
- Alloxan inhibits the reaction [Isoproterenol results in decreased regulation of blood pressure], in Cardiovascular System (PMID 132978)
- Atenolol inhibits the reaction [Isoproterenol results in decreased regulation of blood pressure], in Cardiovascular System (PMID 10556671)
- Isoproterenol affects regulation of blood pressure, in Cardiovascular System (PMID 21570962)
- [Isoproterenol co-treated with Phenoxybenzamine] results in decreased regulation of blood pressure, in Blood Vessels (PMID 2900909)
- Isoproterenol inhibits the reaction [Propranolol results in decreased regulation of blood pressure], in Carotid Arteries (PMID 16227646)
- Isoproterenol inhibits the reaction [Propranolol results in decreased regulation of blood pressure], in Bone Marrow (PMID 16227646)
- Isoproterenol promotes the reaction [Cilazapril results in decreased regulation of blood pressure], in Cardiovascular System (PMID 2425185)
- Isoproterenol results in decreased regulation of blood pressure, in Cardiovascular System (PMID 10556671, 132978, 21469598)
- Isoproterenol results in decreased regulation of blood pressure, in Blood Vessels (PMID 2900909)
- Isoproterenol results in decreased regulation of blood pressure, in Bone Marrow (PMID 16227646)
- Isoproterenol results in decreased regulation of blood pressure, in Carotid Arteries (PMID 16227646)
- Isoproterenol results in increased regulation of blood pressure, in Cardiovascular System (PMID 11958422, 2425185)
- Plant Extracts inhibits the reaction [Isoproterenol results in decreased regulation of blood pressure], in Cardiovascular System (PMID 21469598)
- Propranolol inhibits the reaction [Isoproterenol results in decreased regulation of blood pressure], in Cardiovascular System (PMID 10556671)
- Propranolol inhibits the reaction [Isoproterenol results in decreased regulation of blood pressure], in Blood Vessels (PMID 2900909)
- Streptozocin inhibits the reaction [Isoproterenol results in decreased regulation of blood pressure], in Cardiovascular System (PMID 132978)
- coenzyme Q10 inhibits the reaction [Isoproterenol results in decreased regulation of cardiac muscle contraction], in Heart Ventricles (PMID 24026955)
- Isoproterenol results in decreased regulation of cardiac muscle contraction, in Heart Ventricles (PMID 24026955)
- Isoproterenol affects regulation of heart contraction, in Heart (PMID 26056852)
- oleuropein inhibits the reaction [Isoproterenol affects regulation of heart contraction], in Heart (PMID 26056852)
- Alloxan inhibits the reaction [Isoproterenol results in increased regulation of heart rate], in Heart (PMID 132978)
- caryophyllene inhibits the reaction [Isoproterenol affects regulation of heart rate], in Heart (PMID 34816538)
- Glyburide inhibits the reaction [natakalim affects the reaction [Isoproterenol affects regulation of heart rate]], in Heart (PMID 27890915)
- Isoproterenol affects regulation of heart rate, in Heart (PMID 27890915, 34816538, 3675083)
- [Isoproterenol co-treated with Phenoxybenzamine] results in increased regulation of heart rate, in Heart (PMID 2900909)
- Isoproterenol inhibits the reaction [Dobutamine affects regulation of heart rate], in Heart (PMID 2995648)
- Isoproterenol inhibits the reaction [Dobutamine results in increased regulation of heart rate], in Heart (PMID 2885411)
- Isoproterenol results in decreased regulation of heart rate, in Cardiovascular System (PMID 21570962)
- Isoproterenol results in decreased regulation of heart rate, in Heart (PMID 21469598)
- Isoproterenol results in increased regulation of heart rate, in Heart (PMID 10556671, 132978, 18284379)
- Isoproterenol results in increased regulation of heart rate, in Cardiovascular System (PMID 6244040)
- natakalim affects the reaction [Isoproterenol affects regulation of heart rate], in Heart (PMID 27890915)
- Plant Extracts inhibits the reaction [Isoproterenol results in decreased regulation of heart rate], in Heart (PMID 21469598)
- Propranolol affects the reaction [Isoproterenol results in increased regulation of heart rate], in Heart (PMID 3018073)
- Propranolol inhibits the reaction [Isoproterenol results in increased regulation of heart rate], in Heart (PMID 2900909)
- Streptozocin inhibits the reaction [Isoproterenol results in increased regulation of heart rate], in Heart (PMID 132978)
- erdosteine affects the reaction [Isoproterenol affects regulation of systemic arterial blood pressure], in Cardiovascular System (PMID 33210414)
- Glyburide inhibits the reaction [natakalim affects the reaction [Isoproterenol affects regulation of systemic arterial blood pressure]], in Cardiovascular System (PMID 27890915)
- Isoproterenol affects regulation of systemic arterial blood pressure, in Cardiovascular System (PMID 27890915, 33210414)
- natakalim affects the reaction [Isoproterenol affects regulation of systemic arterial blood pressure], in Cardiovascular System (PMID 27890915)
- [Isoproterenol co-treated with Caffeine] affects regulation of vasoconstriction, in Kidney (PMID 29447158)
- Isoproterenol results in decreased renal sodium excretion, in Cerebral Ventricles (PMID 21732)
- Isoproterenol affects response to oxidative stress, in Heart (PMID 24286936)
- Isoproterenol inhibits the reaction [AGT protein results in increased response to oxidative stress], in Aorta, Muscle, Smooth, Vascular, Cells, Cultured (PMID 19483313)
- Isoproterenol results in increased response to oxidative stress, in Myocardium (PMID 21191138)
- Isoproterenol results in increased response to oxidative stress (PMID 21469598)
- Plant Extracts inhibits the reaction [Isoproterenol results in increased response to oxidative stress], in Myocardium (PMID 21191138)
- Plant Extracts inhibits the reaction [Isoproterenol results in increased response to oxidative stress] (PMID 21469598)
- Propranolol inhibits the reaction [Isoproterenol results in increased response to oxidative stress], in Myocardium (PMID 21191138)
- Isoproterenol inhibits the reaction [Acetylcholine results in increased smooth muscle contraction], in Urinary Bladder, Muscle, Smooth (PMID 35498220)
- lead acetate inhibits the reaction [Isoproterenol inhibits the reaction [Acetylcholine results in increased smooth muscle contraction]], in Urinary Bladder, Muscle, Smooth (PMID 35498220)
- Isoproterenol affects sodium ion homeostasis, in Heart (PMID 38439645)
- Isoproterenol affects sodium ion homeostasis, in Serum (PMID 38439645)
- [Isoproterenol affects sodium ion homeostasis] which results in increased abundance of Sodium, in Heart (PMID 38439645)
- [Isoproterenol affects sodium ion homeostasis] which results in increased abundance of Sodium, in Serum (PMID 38439645)
- p-coumaric acid inhibits the reaction [[Isoproterenol affects sodium ion homeostasis] which results in increased abundance of Sodium], in Heart (PMID 38439645)
- p-coumaric acid inhibits the reaction [[Isoproterenol affects sodium ion homeostasis] which results in increased abundance of Sodium], in Serum (PMID 38439645)
- Arbutin inhibits the reaction [Isoproterenol results in decreased succinate dehydrogenase activity], in Heart, Mitochondria (PMID 32757845)
- Isoproterenol results in decreased succinate dehydrogenase activity, in Heart, Mitochondria (PMID 32757845)
- Isoproterenol results in decreased succinate dehydrogenase (ubiquinone) activity, in Heart, Mitochondria (PMID 32865837)
- Isoproterenol results in decreased succinate dehydrogenase (ubiquinone) activity, in Cerebral Cortex, Mitochondria (PMID 32865837)
- Isoproterenol results in decreased succinate dehydrogenase (ubiquinone) activity, in Corpus Striatum, Mitochondria (PMID 32865837)
- Isoproterenol results in decreased succinate dehydrogenase (ubiquinone) activity, in Blood, Mitochondria (PMID 32865837)
- sodium thiosulfate inhibits the reaction [Isoproterenol results in decreased succinate dehydrogenase (ubiquinone) activity], in Heart, Mitochondria (PMID 32865837)
- sodium thiosulfate inhibits the reaction [Isoproterenol results in decreased succinate dehydrogenase (ubiquinone) activity], in Cerebral Cortex, Mitochondria (PMID 32865837)
- sodium thiosulfate inhibits the reaction [Isoproterenol results in decreased succinate dehydrogenase (ubiquinone) activity], in Corpus Striatum, Mitochondria (PMID 32865837)
- sodium thiosulfate inhibits the reaction [Isoproterenol results in decreased succinate dehydrogenase (ubiquinone) activity], in Blood, Mitochondria (PMID 32865837)
- Catechin inhibits the reaction [Isoproterenol affects succinate metabolic process], in Heart, Mitochondria (PMID 23261676)
- Isoproterenol affects succinate metabolic process, in Heart, Mitochondria (PMID 23261676)
- 5-Methoxypsoralen inhibits the reaction [Isoproterenol results in decreased superoxide dismutase activity], in Plasma (PMID 35815753)
- alpha-pinene inhibits the reaction [Isoproterenol results in decreased superoxide dismutase activity], in Erythrocytes (PMID 32602371)
- alpha-pinene inhibits the reaction [Isoproterenol results in decreased superoxide dismutase activity], in Heart (PMID 32602371)
- anethole inhibits the reaction [Isoproterenol results in decreased superoxide dismutase activity], in Heart, Mitochondria (PMID 35430261)
- Atenolol promotes the reaction [Quercetin inhibits the reaction [Isoproterenol results in decreased superoxide dismutase activity]], in Heart (PMID 22391854)
- Carvedilol inhibits the reaction [Isoproterenol results in decreased superoxide dismutase activity], in Plasma (PMID 25496245)
- caryophyllene inhibits the reaction [Isoproterenol results in decreased superoxide dismutase activity], in Heart (PMID 34816538)
- erdosteine inhibits the reaction [Isoproterenol results in decreased superoxide dismutase activity], in Heart (PMID 33210414)
- ferruginol inhibits the reaction [Isoproterenol results in decreased superoxide dismutase activity], in Heart (PMID 32946155)
- geraniol inhibits the reaction [Isoproterenol results in decreased superoxide dismutase activity], in Plasma (PMID 35608392)
- geraniol inhibits the reaction [Isoproterenol results in decreased superoxide dismutase activity], in Heart (PMID 35608392)
- Glyburide promotes the reaction [Isoproterenol results in decreased superoxide dismutase activity], in Heart (PMID 35305975)
- imetit inhibits the reaction [Isoproterenol results in decreased superoxide dismutase activity], in Plasma (PMID 25496245)
- Isoproterenol results in decreased superoxide dismutase activity, in Heart (PMID 22391854, 26277537, 32602371)
- Isoproterenol results in decreased superoxide dismutase activity, in Heart, Mitochondria (PMID 26721194, 35430261)
- Isoproterenol results in decreased superoxide dismutase activity, in Serum (PMID 24117263, 32924446)
- Isoproterenol results in decreased superoxide dismutase activity, in Myocardium (PMID 32924446, 37806379)
- Isoproterenol results in decreased superoxide dismutase activity, in Tissues (PMID 35130744)
- Isoproterenol results in decreased superoxide dismutase activity, in Plasma (PMID 25496245, 35608392, 35815753)
- Isoproterenol results in decreased superoxide dismutase activity, in Erythrocytes (PMID 32602371, 33242989)
- protocatechuic acid inhibits the reaction [Isoproterenol results in decreased superoxide dismutase activity], in Heart (PMID 36593721)
- punicalagin inhibits the reaction [Isoproterenol results in decreased superoxide dismutase activity], in Myocardium (PMID 37806379)
- pyrvinium inhibits the reaction [Glyburide promotes the reaction [Isoproterenol results in decreased superoxide dismutase activity]], in Heart (PMID 35305975)
- pyrvinium inhibits the reaction [Isoproterenol results in decreased superoxide dismutase activity], in Heart (PMID 35305975)
- Quercetin inhibits the reaction [Isoproterenol results in decreased superoxide dismutase activity], in Heart (PMID 22391854)
- Quercetin inhibits the reaction [Isoproterenol results in decreased superoxide dismutase activity], in Serum (PMID 24117263)
- Rutin inhibits the reaction [Isoproterenol results in decreased superoxide dismutase activity], in Serum (PMID 24117263)
- sinapinic acid inhibits the reaction [Isoproterenol results in decreased superoxide dismutase activity], in Heart (PMID 32627257)
- [Streptozocin co-treated with Isoproterenol] affects superoxide dismutase activity, in Myocardium (PMID 24954035)
- Thymol inhibits the reaction [Isoproterenol results in decreased superoxide dismutase activity], in Heart, Mitochondria (PMID 26721194)
- timosaponin B-II inhibits the reaction [Isoproterenol results in decreased superoxide dismutase activity], in Heart (PMID 26277537)
- zingiberene inhibits the reaction [Isoproterenol results in decreased superoxide dismutase activity], in Erythrocytes (PMID 33242989)
- zingiberene inhibits the reaction [Isoproterenol results in decreased superoxide dismutase activity], in Heart (PMID 33242989)
- Isoproterenol affects taurine metabolic process, in Heart (PMID 32924446)
- [Isoproterenol affects taurine metabolic process] which results in decreased abundance of Taurine, in Heart (PMID 32924446)
- Isoproterenol affects tissue remodeling, in Heart (PMID 24286936)
- 7-hydroxycoumarin inhibits the reaction [Isoproterenol results in increased triglyceride biosynthetic process], in Heart (PMID 26995004)
- Isoproterenol results in increased triglyceride biosynthetic process, in Heart, Mitochondria (PMID 26721194)
- Isoproterenol results in increased triglyceride biosynthetic process, in Heart (PMID 26995004)
- Thymol inhibits the reaction [Isoproterenol results in increased triglyceride biosynthetic process], in Heart, Mitochondria (PMID 26721194)
- 4-(2-methylthiophenyl)-N-(1,2,3,4-tetrahydronaphthalen-1-yl)-1-piperazinehexanamide inhibits the reaction [[[Dietary Fats co-treated with Isoproterenol] affects triglyceride metabolic process] which results in increased abundance of Triglycerides], in Serum (PMID 32329363)
- Arbutin inhibits the reaction [[Isoproterenol affects triglyceride metabolic process] which results in increased abundance of Triglycerides], in Heart (PMID 32757845)
- Atorvastatin inhibits the reaction [[[Dietary Fats co-treated with Isoproterenol] affects triglyceride metabolic process] which results in increased abundance of Triglycerides], in Serum (PMID 32329363)
- [Dietary Fats co-treated with Isoproterenol] affects triglyceride metabolic process, in Serum (PMID 32329363)
- [[Dietary Fats co-treated with Isoproterenol] affects triglyceride metabolic process] which results in increased abundance of Triglycerides, in Serum (PMID 32329363)
- Isoproterenol affects triglyceride metabolic process, in Plasma (PMID 33242989)
- Isoproterenol affects triglyceride metabolic process, in Heart (PMID 32757845, 33242989)
- Isoproterenol affects triglyceride metabolic process, in Liver (PMID 32757845)
- Isoproterenol affects triglyceride metabolic process, in Serum (PMID 32329363)
- [Isoproterenol affects triglyceride metabolic process] which results in increased abundance of Triglycerides, in Plasma (PMID 33242989)
- [Isoproterenol affects triglyceride metabolic process] which results in increased abundance of Triglycerides, in Heart (PMID 32757845, 33242989)
- [Isoproterenol affects triglyceride metabolic process] which results in increased abundance of Triglycerides, in Serum (PMID 32329363)
- SB 269970 promotes the reaction [[[Dietary Fats co-treated with Isoproterenol] affects triglyceride metabolic process] which results in increased abundance of Triglycerides], in Serum (PMID 32329363)
- zingiberene inhibits the reaction [[Isoproterenol affects triglyceride metabolic process] which results in increased abundance of Triglycerides], in Plasma (PMID 33242989)
- zingiberene inhibits the reaction [[Isoproterenol affects triglyceride metabolic process] which results in increased abundance of Triglycerides], in Heart (PMID 33242989)
- Isoproterenol results in decreased ubiquinol-cytochrome-c reductase activity, in Corpus Striatum, Mitochondria (PMID 32865837)
- Isoproterenol results in decreased ubiquinol-cytochrome-c reductase activity, in Blood, Mitochondria (PMID 32865837)
- sodium thiosulfate inhibits the reaction [Isoproterenol results in decreased ubiquinol-cytochrome-c reductase activity], in Corpus Striatum, Mitochondria (PMID 32865837)
- sodium thiosulfate inhibits the reaction [Isoproterenol results in decreased ubiquinol-cytochrome-c reductase activity], in Blood, Mitochondria (PMID 32865837)
- Isoproterenol results in increased urate biosynthetic process, in Serum (PMID 25794854)
- Vanillic Acid inhibits the reaction [Isoproterenol results in increased urate biosynthetic process], in Serum (PMID 25794854)
- Isoproterenol affects valine metabolic process, in Heart (PMID 32924446)
- [Isoproterenol affects valine metabolic process] which results in increased abundance of Valine, in Heart (PMID 32924446)
- Isoproterenol results in increased vasoconstriction, in Blood Vessels (PMID 7197111)
- Clenbuterol inhibits the reaction [Isoproterenol results in increased vasodilation], in Blood Vessels (PMID 2472529)
- Isoflurane inhibits the reaction [Isoproterenol results in increased vasodilation], in Coronary Vessels (PMID 7586449)
- Isoproterenol results in increased vasodilation, in Mesenteric Arteries (PMID 9353849)
- Isoproterenol results in increased vasodilation, in Heart, Blood Vessels (PMID 2283195)
- Isoproterenol results in increased vasodilation, in Lung, Blood Vessels (PMID 9751225)
- Isoproterenol results in increased vasodilation, in Coronary Vessels (PMID 7586449)
- Isoproterenol results in increased vasodilation, in Blood Vessels (PMID 2472529)
- Isoproterenol results in increased vasodilation, in Cardiovascular System (PMID 6520025)
- Isoproterenol results in increased vasodilation, in Carotid Arteries (PMID 1974660, 2727987)
- Isoproterenol results in increased vasodilation, in Pulmonary Artery (PMID 8444712)
- [Sodium Chloride co-treated with Desoxycorticosterone] inhibits the reaction [Isoproterenol results in increased vasodilation], in Mesenteric Arteries (PMID 9353849)
- Theophylline inhibits the reaction [Isoproterenol results in increased vasodilation], in Heart, Blood Vessels (PMID 2283195)
- Isoproterenol results in decreased vitamin E biosynthetic process, in Plasma (PMID 25794854)
- Isoproterenol results in decreased vitamin E biosynthetic process, in Heart (PMID 26996544)
- Thymol inhibits the reaction [Isoproterenol results in decreased vitamin E biosynthetic process], in Heart (PMID 26996544)
- Vanillic Acid inhibits the reaction [Isoproterenol results in decreased vitamin E biosynthetic process], in Plasma (PMID 25794854)
- caryophyllene inhibits the reaction [[Isoproterenol affects vitamin E metabolic process] which results in decreased abundance of Vitamin E], in Plasma (PMID 34816538)
- Isoproterenol affects vitamin E metabolic process, in Plasma (PMID 34816538)
- [Isoproterenol affects vitamin E metabolic process] which results in decreased abundance of Vitamin E, in Plasma (PMID 34816538)
